Pathway figure: Mathematical Modelling of Polyamine Metabolism in Bloodstream-Form Trypanosoma brucei: An Application to Drug Target Identification
Paper: Mathematical Modelling of Polyamine Metabolism in Bloodstream-Form Trypanosoma brucei: An Application to Drug Target Identification. Xu Gu, et al. PLoS One. 2013;8(1):e53734. PMC3553166, Figure 1

Caption: Edges represent chemical conversions between model components with arrows indicating reaction directionality. Metabolites and reactions constituting the polyamine biosynthetic pathway that are considered in this model are emphasised with bold type, with time-variant metabolites shown in green and constant metabolites shown in pink. Enzymes catalysing each active elementary step in the pathway are denoted with blue boxes. The remaining modules of the network shown in grey are not modelled but help gaining an overall picture of the metabolism. Abbreviations of polyamine metabolites: Met, methionine; AdoMet, S-adenosylmethionine; dAdoMet, decarboxylated AdoMet; MTA, methylthioadenosine; AdoHcy, S-adenosylhomocysteine; Orn, ornithine; Put, putrescine; Spd, spermidine; , total trypanothione; , exogenous methionine; exogenous ornithine. Abbreviations of intra-cellular polyamine enzymes: MetPt, Met uptake enzyme; MAT, AdoMet synthase; AHS, methyltransferase; AdoMetDC, AdoMet decarboxylase; MetRcy, Met recycling enzyme; OrnPt, Orn uptake enzyme; ODC, Orn decarboxylase; SpdS, Spd synthase; TSHSyn, synthesis catalyst; TSHCpt, consumption catalyst.
